Lep, leptin (Rattus norvegicus)
===============================

Lipid-related gene in the LIPID MAPS Proteome Database (LMP012535). Gene ID 25608. UniProt P50596.

Synonyms: OB; obese;
Alternate names: leptin; obesity factor;
Map Location: 4q22
Summary: involved in regulation of body weight, and may have a role in angiogenesis [RGD, Feb 2006]
Function: May function as part of a signaling pathway that acts to regulate the size of the body fat depot. An increase in the level of Lep may act directly or indirectly on the CNS to inhibit food intake and/or regulate energy expenditure as part of a homeostatic mechanism to maintain constancy of the adipose mass.
Similarity: Belongs to the leptin family
Subcellular Location: Secreted .
KEGG pathways: Adipocytokine signaling pathway; AMPK signaling pathway; Cytokine-cytokine receptor interaction; Jak-STAT signaling pathway; Neuroactive ligand-receptor interaction; Non-alcoholic fatty liver disease (NAFLD)
Reactome pathways: Developmental Biology; Incretin synthesis, secretion, and inactivation; Metabolism of proteins; Peptide hormone metabolism; Signaling by Leptin; Signal Transduction; Synthesis, secretion, and deacylation of Ghrelin; Synthesis, secretion, and inactivation of Glucagon-like Peptide-1 (GLP-1); Transcriptional regulation of white adipocyte differentiation
GO function: cytokine activity (TAS); hormone activity (IDA); peptide hormone receptor binding (IDA)
GO process: adipose tissue development (IEA); adult feeding behavior (ISS); bile acid metabolic process (IEA); bone mineralization involved in bone maturation (IDA); cAMP-mediated signaling (TAS); cardiac muscle hypertrophy (IDA); cellular response to L-ascorbic acid (IEP); cellular response to retinoic acid (IEP); central nervous system neuron development (IEA); cholesterol metabolic process (IEA); circadian rhythm (IEP); eating behavior (IEA); energy reserve metabolic process (IDA); fatty acid beta-oxidation (IEA); fatty acid catabolic process (IDA); female pregnancy (IEP); glucose homeostasis (IEA); glucose metabolic process (IEA); glycerol biosynthetic process (IDA); hormone metabolic process (IEA); insulin secretion (IEA); intracellular signal transduction (IDA); JAK-STAT cascade (TAS); leptin-mediated signaling pathway (IDA); leukocyte tethering or rolling (IDA); negative regulation of apoptotic process (IDA); negative regulation of appetite (ISS); negative regulation of cartilage development (IDA); negative regulation of glucagon secretion (IEA); negative regulation of glutamine transport (IMP); negative regulation of metabolic process (IDA); negative regulation of transcription from RNA polymerase II promoter (IEA); negative regulation of vasoconstriction (IDA); ovulation from ovarian follicle (IDA); placenta development (IEA); positive regulation of cell proliferation (IDA); positive regulation of cytokine production (IEP); positive regulation of developmental growth (IEA); positive regulation of follicle-stimulating hormone secretion (IEP); positive regulation of hepatic stellate cell activation (IDA); positive regulation of insulin receptor signaling pathway (IDA); positive regulation of ion transport (IDA); positive regulation of JAK-STAT cascade (IMP); positive regulation of luteinizing hormone secretion (IEP); positive regulation of MAPK cascade (IDA); positive regulation of myeloid cell differentiation (IEA); positive regulation of peroxisome proliferator activated receptor signaling pathway (IDA); positive regulation of reactive oxygen species metabolic process (IDA); positive regulation of STAT protein import into nucleus (IEA); positive regulation of tyrosine phosphorylation of Stat3 protein (IMP); regulation of blood pressure (IDA); regulation of fat cell differentiation (IEA); regulation of gluconeogenesis (IEA); regulation of insulin secretion (IEA); regulation of intestinal cholesterol absorption (IEA); regulation of lipoprotein lipid oxidation (IDA); regulation of steroid biosynthetic process (IEA); response to dietary excess (IMP); response to hypoxia (IEP); response to insulin (IEA); response to nutrient (IEP); response to vitamin E (IEP); tyrosine phosphorylation of STAT protein (IEA)
GO component: cytoplasm (IEA); extracellular space (IDA)
Domains: Four-helical cytokine, core; Four-helical cytokine-like, core; Leptin